THR-tRNAs (cpd28225) in ModelSEED biochemistry

formula C28H35N11O21P3R, charge -2; SMILES *OP(=O)(O)OC[C@H]1O[C@@H](n2ccc(N)nc2=O)[C@H](O)[C@@H]1OP(=O)([O-])OC[C@H]1O[C@@H](n2ccc(N)nc2=O)[C@H](O)[C@@H]1OP(=O)([O-])OC[C@H]1O[C@@H](n2cnc3c(N)ncnc32)[C@H](O)[C@@H]1O

Synonyms: a tRNAThr

MetaCyc THR-tRNAs

Consumed in:
- ATP + L-Threonine + THR-tRNAs <=> PPi + AMP + 2 H+ + Charged-THR-tRNAs (rxn27324, EC 6.1.1.3)
- ATP + L-Threonine + THR-tRNAs <=> PPi + AMP (rxn44292, EC 6.1.1.3)